# capsule polysaccharide degradation locus of Bacteroides thetaiotaomicron (PUL0260)

Experimentally studied polysaccharide utilization locus (dbCAN-PUL).
Substrate: capsule polysaccharide
Direction: degradation
Organism: Bacteroides thetaiotaomicron
Genome: AE015928.1, 2108693-2124231
Loci: BT_1712-BT_1725
Evidence: gene chips
PMID: 23996813
CAZyme families: GT4
Paper: Regulated expression of polysaccharide utilization and capsular biosynthesis loci in biofilm and planktonic Bacteroides thetaiotaomicron during growth in chemostats. 23996813, Biotechnol Bioeng. 2014 Jan;111(1):165-73. doi: 10.1002/bit.24994. Epub 2013 Jul 30.

Bacteroides thetaiotaomicron is a prominent member of the human distal gut microbiota that specializes in breaking down diet and host-derived polysaccharides. While polysaccharide utilization has been well studied in B. thetaiotaomicron, other aspects of its behavior are less well characterized, including the factors that allow it to maintain itself in the gut. Biofilm formation may be a mechanism for bacterial retention in the gut. Therefore, we used custom GeneChips to compare the transcriptomes of biofilm and planktonic B. thetaiotaomicron during growth in mono-colonized chemostats. We identified 1,154 genes with a fold-change greater than 2, with confidence greater than or equal to 95%. Among the prominent changes observed in biofilm populations were: (i) greater expression of genes in polysaccharide utilization loci that are involved in foraging of O-glycans normally found in the gut mucosa; and (ii) regulated expression of capsular polysaccharide biosynthesis loci. Hierarchical clustering of the data with different datasets, which were obtained during growth under a range of conditions in minimal media and in intestinal tracts of gnotobiotic mice, revealed that within this group of differentially expressed genes, biofilm communities were more similar to the in vivo samples than to planktonic cells and exhibited features of substrate limitation. The current study also validates the use of chemostats as an in vitro "gnotobiotic" model to study gene expression of attached populations of this bacterium. This is important to gut microbiota research, because bacterial attachment and the consequences of disruptions in attachment are difficult to study in vivo.

Genes in order:

BT_1712, 1-1179 (-): CAZyme, GT4
BT_1713, 1192-1686 (-)
BT_1714, 1779-2819 (-)
BT_1715, 2819-3568 (-)
BT_1716, 3577-4836 (-)
BT_1717, 4790-6274 (-)
BT_1718, 6617-7738 (-)
BT_1719, 7748-8872 (-)
BT_1720, 8889-10190 (-)
BT_1721, 10211-10930 (-)
BT_1722, 10994-12142 (-)
BT_1723, 12153-14522 (-)
BT_1724, 14582-14950 (-)
BT_1725, 14961-15539 (-)